# 17-Dehydropreakuammicine
KEGG compound C22922

Properties
- Formula: C21H22N2O3
- Exact mass: 350.1630
- Mol weight: 350.41

Reactions
- 3,17-Didehydrostemmadenine <=> 17-Dehydropreakuammicine + H+ (R13329, EC 1.14.19.80)
- 17-Dehydropreakuammicine + H2O <=> Norfluorocurarine + Methanol + CO2 (R13330, EC 3.1.1.123)
- 17-Dehydropreakuammicine + H2O <=> 17-Dehydropreakuammicine hydrate (R13382, EC 1.14.19.80)

Pathways
- Indole alkaloid biosynthesis (map00901)
- Metabolic pathways (map01100)
- Biosynthesis of secondary metabolites (map01110)

Modules
- Strychnine biosynthesis, geissoschizine => strychnine (M00980)

Cross-references
- PubChem: 497620273
